ZNF793: pathway-derived functional interactions
Reactome functional interaction network. Organism: Homo sapiens.

- ZNF793 is acted on by [expression control] EP300, YY1.